# Signaling by Neuromedin
Organism: Homo sapiens
Source: CellPhoneDB v5

Ligand -> receptor pairs (+ joins subunits):
- NMB -> NMBR (ligand-receptor)
- NMB -> GRPR (ligand-receptor)
- NMU -> NMUR2 (ligand-receptor)
- NMU -> NMUR1 (ligand-receptor)
- NMS -> NMUR2 (ligand-receptor)
- NMS -> NMUR1 (ligand-receptor)

Ligand-side genes: NMB (Neuromedin-B); NMS (Neuromedin-S); NMU (Neuromedin-U)
Receptor genes: GRPR (Gastrin-releasing peptide receptor); NMBR (Neuromedin-B receptor); NMUR1 (Neuromedin-U receptor 1); NMUR2 (Neuromedin-U receptor 2)